MNXR151129: calpain-2

Reaction: a calpain-2 substrate (MNXM1089695) + H2O (WATER) = 2 H(+) (MNXM1) + 2 C-terminal proteinogenic amino-acid residue (MNXM729060)
Mass and charge balanced.
Compounds:
- a calpain-2 substrate (MNXM1089695; metacycM:Calpain-2-Substrates), C4H4N2O3*4, charge 0, SMILES [*]N[C@@H]([*])C(=O)N[C@@H]([*])C(=O)O[*]
- H2O (WATER; mnx:WATER), H2O, charge 0, SMILES [H]O[H]
- H(+) (MNXM1; mnx:PROTON), H, charge 1, SMILES [H+]
- C-terminal proteinogenic amino-acid residue (MNXM729060; chebi:90782), C2H2NO2*2, charge -1, SMILES [*]N[C@@H]([*])C(=O)[O-]
EC numbers: 3.4.22.53 (calpain-2)

The same reaction in each source database:
- MetaCyc 3.4.22.53-RXN: a calpain-2 substrate + H2O => 2 a peptide + 2 H+
